MNXR182826: TrnRxn_cpd30668

Reaction: Potassium oxalate monohydrate [side 1] = Potassium oxalate monohydrate [side 2]
Mass and charge balanced. Transport between compartments.
Compounds:
- Potassium oxalate monohydrate (MNXM680746; seedM:cpd30668)

The same reaction in each source database:
- ModelSEED rxn39223 (TrnRxn_cpd30668): Potassium oxalate monohydrate [inside] = Potassium oxalate monohydrate [outside]
